Pathway figure: CO2RN using 1Tʹ-MoS2
Paper: Metallic molybdenum sulfide catalyses protometabolic carbon dioxide reaction networks under extreme conditions. Pengfei Chen, et al. Nat Commun. 2026;17(NA). PMC12982525, F1

Caption: Non-enzymatic self-organized metabolic networks are constructed through CO2 reduction catalyzed by 1T′-MoS2 using H2 as reductant. The CO2 fixation process generates five naturally occurring metabolic cycles: the acetyl-CoA pathway (orange arrow), the TCA cycle (purple arrow), the 3HP-4HB cycle (green arrow), the DC-4HB cycle (cyan arrow), and the EMCP (blue arrow). These cycles are interconnected via shared key intermediate hubs (acetate, succinate, propionate, crotonate), forming a coherent and autocatalytic network architecture25. The observed intermediates are highlighted in rose red
